MNXR157241: Fatty acid transport (20:0) (Cytosol to peroxisome; ATP dependent)

Reaction: H(+) (MNXM1) [side 1] + eicosanoate (MNXM2976) [side 2] + ADP (MNXM40333) [side 1] + phosphate (MNXM9) [side 1] = eicosanoate (MNXM2976) [side 1] + ATP (MNXM3) [side 1] + H2O (WATER) [side 1]
Mass and charge balanced. Transport between compartments.
Compounds:
- H(+) (MNXM1; mnx:PROTON), H, charge 1, SMILES [H+]
- eicosanoate (MNXM2976; chebi:32360), C20H39O2, charge -1, SMILES CCCCCCCCCCCCCCCCCCCC(=O)[O-]
- ADP (MNXM40333; chebi:456216), C10H12N5O10P2, charge -3, SMILES NC1=NC=NC2=C1N=CN2[C@@H]1O[C@H](COP(=O)([O-])OP(=O)([O-])[O-])[C@@H](O)[C@H]1O
- phosphate (MNXM9; chebi:43474), HO4P, charge -2, SMILES [H]OP(=O)([O-])[O-]
- ATP (MNXM3; chebi:30616), C10H12N5O13P3, charge -4, SMILES NC1=NC=NC2=C1N=CN2[C@@H]1O[C@H](COP(=O)([O-])OP(=O)([O-])OP(=O)([O-])[O-])[C@@H](O)[C@H]1O
- H2O (WATER; mnx:WATER), H2O, charge 0, SMILES [H]O[H]

The same reaction in each source database:
- BiGG FAC200_tx (Fatty acid transport (20:0) (Cytosol to peroxisome; ATP dependent)): ADP C10H12N5O10P2 [cytosol] + H+ [cytosol] + Phosphate [cytosol] + Arachidic acid [peroxisome] = ATP C10H12N5O13P3 [cytosol] + H2O H2O [cytosol] + Arachidic acid [cytosol]
- BiGG HMR_0287 (HMR 0287): ADP C10H12N5O10P2 [cytosol] + H+ [cytosol] + Phosphate [cytosol] + Arachidic acid [extracellular] = ATP C10H12N5O13P3 [cytosol] + H2O H2O [cytosol] + Arachidic acid [cytosol]
- VMH HMR_0287: Water [cytosol] + ATP [cytosol] + arachidate [cytosol] => h [cytosol] + ADP [cytosol] + hydrogenphosphate [cytosol] + arachidate [extracellular]
